Organism: Escherichia fergusonii (strain ATCC 35469 / DSM 13698 / CCUG 18766 / IAM 14443 / JCM 21226 / LMG 7866 / NBRC 102419 / NCTC 12128 / CDC 0568-73)

Sub-pathway: CMP-3-deoxy-D-manno-octulosonate from 3-deoxy-D-manno-octulosonate and CTP
Step 1 of 1: 3-deoxy-manno-octulosonate cytidylyltransferase, gene kdsB (EFER_1062), UniProt B7LN80, EC 2.7.7.38
  3-deoxy-alpha-D-manno-oct-2-ulosonate + CTP = CMP-3-deoxy-beta-D-manno-octulosonate + diphosphate [RHEA:23448]
  Location: Cytoplasm
  Evidence for the pathway: by sequence model

Pathway: CMP-3-deoxy-D-manno-octulosonate biosynthesis (nucleotide-sugar biosynthesis) in Escherichia fergusonii (strain ATCC 35469 / DSM 13698 / CCUG 18766 / IAM 14443 / JCM 21226 / LMG 7866 / NBRC 102419 / NCTC 12128 / CDC 0568-73).
